Pathway: heme O biosynthesis
Organism: Rickettsia rickettsii (strain Iowa)

Class: Porphyrin-containing compound metabolism

Sub-pathway: heme O from protoheme
Step 1 of 1: Protoheme IX farnesyltransferase, gene ctaB (RrIowa_0560), UniProt B0BX58, EC 2.5.1.141
  heme b + (2E,6E)-farnesyl diphosphate + H2O = Fe(II)-heme o + diphosphate [RHEA:28070]
  Location: Cell inner membrane; Multi-pass membrane protein
  Evidence for the pathway: by sequence model
